LM11A-31
Mus musculus, Comparative Toxicogenomics Database, MeSH C575077

Interactions in context:
- LM11A-31 inhibits the reaction [calpeptin results in decreased phosphorylation of PTPN11 protein] (PMID 25277379)
- LM11A-31 inhibits the reaction [Cisplatin results in decreased phosphorylation of PTPN11 protein] (PMID 25277379)
- LM11A-31 inhibits the reaction [calpeptin results in increased activity of RHOA protein] (PMID 25277379)
- LM11A-31 inhibits the reaction [Cisplatin results in increased activity of RHOA protein] (PMID 25277379)
